Pathway figure: Comparative Genomics of the Waterfowl Innate Immune System
Paper: Comparative Genomics of the Waterfowl Innate Immune System. Elinor Jax, et al. Mol Biol Evol. 2022 Aug;39(8):msac160. PMC9356732, F3
Automatic matches of the figure's words to Homo sapiens gene names (unchecked): TANK, TOLLIP, 100187907, CTSK, TF, APP, CHUK, FOS

Caption: Ratio of nonsynonymous to synonymous changes (dN/dS) mapped on the Toll-like receptor signaling pathway from the KEGG database (; ; ). Each box represents one gene in the pathway and the color within the box shows dN/dS for that particular gene. dN/dS was estimated from a total of 26 species of waterfowl using PAML. Small boxes without a color indication were not included in the hybrid capture, usually because they were not annotated in the mallard genome at the start of the study.
